Organism: Escherichia coli O17:K52:H18 (strain UMN026 / ExPEC)

Sub-pathway: CoA from (R)-pantothenate
Step 1 of 5: Pantothenate kinase, gene coaA (ECUMN_4500), UniProt B7NFR9, EC 2.7.1.33
  (R)-pantothenate + ATP = (R)-4'-phosphopantothenate + ADP + H(+) [RHEA:16373]
  Location: Cytoplasm
  Evidence for the pathway: by sequence model
Step 4 of 5: Phosphopantetheine adenylyltransferase, gene coaD (ECUMN_4148), UniProt B7NET8, EC 2.7.7.3
  (R)-4'-phosphopantetheine + ATP + H(+) = 3'-dephospho-CoA + diphosphate [RHEA:19801]
  Cofactors: Mg(2+)
  Location: Cytoplasm
  Function: Reversibly transfers an adenylyl group from ATP to 4'-phosphopantetheine, yielding dephospho-CoA (dPCoA) and pyrophosphate.
  Evidence for the pathway: by sequence model

Pathway: coenzyme A biosynthesis (cofactor biosynthesis) in Escherichia coli O17:K52:H18 (strain UMN026 / ExPEC).
